EC 6.3.1.2: glutamine synthetase (BRENDA) (part 6 of 15)
Reaction: ATP + L-glutamate + NH3 = ADP + phosphate + L-glutamine

Protein in Zea mays: studied in [Sakakibara 1996, Unno 2006]; GLN5 (P38562) (GLN5 (P38562): isozyme GS1-3; GLN5 (P38562): isozyme GS1-4) [Martin 2006]; GLN2 (P25462) (isozyme GS1 encoded by genes Gln1-1 to Gln1-4; GLN2 (P25462): isozyme GS2 encoded by gene Gln2) [Valadier 2008]; isozyme GS1; isozyme GS2 [Berlicki 2008]; GLN4 (P38561) [Occhipinti 2010]; cv. Susann [Jezek 2015]
Reaction and mechanism in Zea mays: ATP + L-glutamate + NH3 = ADP + phosphate + L-glutamine (reaction mechanism) [Berlicki 2008]
Natural substrates and products in Zea mays: ATP + L-glutamate + NH3 -> ADP + phosphate + L-glutamine [Valadier 2008, Berlicki 2008, Jezek 2015]
Substrates and products in Zea mays: ATP + L-Glu + NH4+ -> ADP + phosphate + L-Gln [Sakakibara 1996, Unno 2006, Martin 2006]; ATP + L-glutamate + NH3 -> ADP + phosphate + L-glutamine (a two-step reaction with phosphorylation of L-glutamate by ATP to give gamma-glutamyl phosphate followed by addition of ammonia and release of phosphate resulting in L-glutamine, phosphate and ADP) [Berlicki 2008]; structure-activity relationship, overview [Berlicki 2008]
Cofactors in Zea mays: ATP [Valadier 2008, Berlicki 2008, Jezek 2015]
Metals and ions in Zea mays: Mn2+ (essential for activity, contains three Mn2+ ions per subunit) [Unno 2006]; Mg2+ [Valadier 2008, Berlicki 2008]; Mg2+ (required, Mg2+ is an integral component of the enzyme glutamine synthetase having both a structural and a catalytic role. Mg2+ is relevant for the posttranslational regulation of the enzyme) [Jezek 2015]
Inhibitors (-) in Zea mays: 5-oxolysine (isozyme GS1; isozyme GS2) [Berlicki 2008]; structure-activity relationships and inhibitor design, overview [Berlicki 2008]; Phosphinothricin (isolated from Streptomyces viridochromogenes) [Berlicki 2008]; [[(2,3-dichlorophenyl)amino]methanediyl]bis(phosphonic acid) (non-competitive mechanism against glutamate and uncompetitive mechanism against ATP) [Occhipinti 2010]; [[(2,4-dichlorophenyl)amino]methanediyl]bis(phosphonic acid) (non-competitive mechanism against glutamate and uncompetitive mechanism against ATP) [Occhipinti 2010]; [[(2,6-dichlorophenyl)amino]methanediyl]bis(phosphonic acid) (non-competitive mechanism against glutamate and uncompetitive mechanism against ATP) [Occhipinti 2010]; [[(3,5-dichlorophenyl)amino]methanediyl]bis(phosphonic acid) (non-competitive mechanism against glutamate and uncompetitive mechanism against ATP) [Occhipinti 2010]; [[(4-chlorophenyl)amino]methanediyl]bis(phosphonic acid) (non-competitive mechanism against glutamate and uncompetitive mechanism against ATP) [Occhipinti 2010]
Ki in Zea mays: 0.002 mM for Phosphinothricin (isozyme GS1) [Berlicki 2008]; 0.004 mM for Phosphinothricin (isozyme GS1) [Berlicki 2008]; 0.49 mM for 5-oxolysine [Berlicki 2008]; 0.85 mM for 5-oxolysine [Berlicki 2008]
IC50 in Zea mays: 0.0076 mM for [[(3,5-dichlorophenyl)amino]methanediyl]bis(phosphonic acid) [Occhipinti 2010]; 0.0128 mM for [[(2,3-dichlorophenyl)amino]methanediyl]bis(phosphonic acid) [Occhipinti 2010]; 0.015 mM for [[(2,6-dichlorophenyl)amino]methanediyl]bis(phosphonic acid) [Occhipinti 2010]; 0.021 mM for [[(4-chlorophenyl)amino]methanediyl]bis(phosphonic acid) [Occhipinti 2010]; 0.0212 mM for [[(2,4-dichlorophenyl)amino]methanediyl]bis(phosphonic acid) [Occhipinti 2010]
Specific activity in Zea mays: activity of isozyme GS1 in leaves during the early phase of grain filling of the plant, overview [Valadier 2008]; activity of isozyme GS2 in leaves during the early phase of grain filling of the plant, overview [Valadier 2008]
Function in Zea mays: malfunction (the total capacity of the enzyme-mediated ligation of free ammonium and glutamate to form glutamine in the leaves of maize plants is not impaired upon severe magnesium starvation. The total GS-mediated primary or secondary assimilation of free NH4+ is not a limiting enzymatic reaction under Mg-deficiency and thus cannot be accountable for the observed restriction of plant growth and productivity in Mg-deficient maize, phenotype, overview) [Jezek 2015]; physiological function (glutamine synthetase is one of the key enzymes in nitrogen assimilation, ligating-free ammonium to glutamate to form glutamine and it is therefore crucial for plant growth and productivity) [Jezek 2015]
Localisation in Zea mays: cytosol (two cytosolic isoforms: GS1 and GSr) [Sakakibara 1996]; cytosol [Martin 2006]; plastid [Martin 2006]; chloroplast (isozyme GS2) [Valadier 2008]; cytosol (isozyme GS1) [Valadier 2008]
Source tissue in Zea mays: root [Sakakibara 1996, Martin 2006]; leaf [Martin 2006]; leaf (bundle sheath and mesophyll cells, expression analysis of isozyme GS1, overview) [Valadier 2008]; leaf (bundle sheath and mesophyll cells, expression analysis of isozyme GS2, overview) [Valadier 2008]; leaf (GS activity is analyzed dependent on different leaf developmental stages, with or without Mg2+ starvation, overview) [Jezek 2015]
Variants in Zea mays: gln1-3gln1-4 mutant (74% decrease in GS1 activity compared to the wild type enzyme) [Martin 2006]; gln1-3gln1-4 mutant (increased GS2 activity compared to the wild type enzyme) [Martin 2006]; gln1-3mutant (45% decrease in GS1 activity compared to the wild type enzyme) [Martin 2006]; gln1-3mutant (increased GS2 activity compared to the wild type enzyme) [Martin 2006]; gln1-4 mutant (16% decrease in GS1 activity compared to the wild type enzyme) [Martin 2006]; gln1-4 mutant (increased GS2 activity compared to the wild type enzyme) [Martin 2006]
Subunits in Zea mays: octamer (8 * 40000) [Sakakibara 1996]; decamer (x-ray crystallography) [Unno 2006]; decamer [Berlicki 2008]
Molecular weight in Zea mays: 40000 Da (8 * 40000) [Sakakibara 1996]; 300000-350000 Da (gel filtration) [Sakakibara 1996]; 40000 Da (SDS-PAGE) [Martin 2006]; 44000 Da (SDS-PAGE) [Martin 2006]
Crystal structure in Zea mays: hanging drop vapour diffusion method, GS crystals in complex with ADP and methionine sulfoximine phosphate, using 9% (w/v) polyethylene glycol 8000, 100 mM Tris-HCl pH 7.8, 5% (v/v) 2-methyl-2,4-pentanediol, 10 mM MnCl2 [Unno 2006]
Cloning in Zea mays: overexpression in Escherichia coli [Sakakibara 1996]; expressed in Escherichia coli JM109 cells [Unno 2006]
Names used in Zea mays: Glutamine synthetase [Unno 2006, Valadier 2008, Berlicki 2008]; GS1a [Unno 2006]; GS1 [Martin 2006]; GS2 [Martin 2006]

Protein in Spinacia oleracea: studied in [Ericson 1985, Cruz 2005, Berlicki 2008]
Reaction and mechanism in Spinacia oleracea: ATP + L-glutamate + NH3 = ADP + phosphate + L-glutamine (reaction mechanism) [Berlicki 2008]
Natural substrates and products in Spinacia oleracea: ATP + L-glutamate + NH3 -> ADP + phosphate + L-glutamine [Berlicki 2008]
Substrates and products in Spinacia oleracea: ATP + L-Glu + NH4+ -> ADP + phosphate + L-Gln [Ericson 1985]; ATP + L-glutamate + NH3 -> ADP + phosphate + L-glutamine (a two-step reaction with phosphorylation of L-glutamate by ATP to give gamma-glutamyl phosphate followed by addition of ammonia and release of phosphate resulting in L-glutamine, phopshate and ADP) [Berlicki 2008]; structure-activity relationship, overview [Berlicki 2008]
Cofactors in Spinacia oleracea: ATP [Berlicki 2008]
Metals and ions in Spinacia oleracea: Mg2+ [Berlicki 2008]
Inhibitors (-) in Spinacia oleracea: Met (irreversible, competitive) [Ericson 1985]; Phosphinothricin (irreversible, competitive) [Ericson 1985]; Sulfoxamine (irreversible, competitive) [Ericson 1985]; (1R,3R)-1-amino-3-(hydroxy(methyl)phosphoryl)cyclohexanecarboxylic acid [Berlicki 2008]; (2R,3S)-3-aminooxetane-2-carboxylic acid [Berlicki 2008]; (2S)-2-amino-4-[(1-aminoethyl)(hydroxy)phosphoryl]butanoic acid [Berlicki 2008]; (2S)-2-amino-4-[(2-aminoethyl)(hydroxy)phosphoryl]butanoic acid [Berlicki 2008]; (2S)-2-amino-4-[(aminomethyl)(hydroxy)phosphoryl]butanoic acid [Berlicki 2008]; (2S)-2-amino-4-[hydroxy(hydroxymethyl)phosphoryl]butanoic acid [Berlicki 2008]; (R)-methionine sulfoximine phosphate (weak inhibition compared to the S-enantiomer) [Berlicki 2008]; (S)-methionine sulfoximine phosphate (irreversible, reaction mechanism with required phosphorylation of the inhibitor molecule in the same way as substrate L-glutamate is phosphorylated) [Berlicki 2008]; 2-amino-2-ethyl-4-[hydroxy(methyl)phosphoryl]butanoic acid [Berlicki 2008]; 2-amino-4-[(phosphonomethyl)sulfonyl]butanoic acid (51% inhibition at 0.5 mM) [Berlicki 2008]; 2-amino-4-[hydroxy(phosphonomethyl)amino]butanoic acid (50% inhibition at 0.5 mM) [Berlicki 2008]; 2-amino-4-[methyl(phosphonomethyl)amino]butanoic acid (29% inhibition at 0.5 mM) [Berlicki 2008]; 4-phosphonohomoserine [Berlicki 2008]; 4-phosphononorvaline [Berlicki 2008]; 4-[hydroxy(methyl)phosphoryl]isovaline [Berlicki 2008]; methionine sulfoximine [Berlicki 2008]; structure-activity relationships and inhibitor design, overview [Berlicki 2008]; Phosphinothricin (isolated from Streptomyces viridochromogenes) [Berlicki 2008]
Ki in Spinacia oleracea: 0.0018 mM for (2S)-2-amino-4-[(aminomethyl)(hydroxy)phosphoryl]butanoic acid [Berlicki 2008]; 0.003 mM for Phosphinothricin [Berlicki 2008]; 0.0079 mM for (2S)-2-amino-4-[(aminomethyl)(hydroxy)phosphoryl]butanoic acid [Berlicki 2008]; 0.0085 mM for (2S)-2-amino-4-[hydroxy(hydroxymethyl)phosphoryl]butanoic acid [Berlicki 2008]; 0.012 mM for 4-phosphonohomoserine [Berlicki 2008]; 0.016 mM for 4-[hydroxy(methyl)phosphoryl]isovaline [Berlicki 2008]; 0.0176 mM for (2S)-2-amino-4-[(1-aminoethyl)(hydroxy)phosphoryl]butanoic acid [Berlicki 2008]; 0.0216 mM for (2S)-2-amino-4-[(1-aminoethyl)(hydroxy)phosphoryl]butanoic acid [Berlicki 2008]; 0.032 mM for 2-amino-2-ethyl-4-[hydroxy(methyl)phosphoryl]butanoic acid [Berlicki 2008]; 0.0458 mM for (2S)-2-amino-4-[hydroxy(hydroxymethyl)phosphoryl]butanoic acid [Berlicki 2008]; 0.072 mM for (1R,3R)-1-amino-3-(hydroxy(methyl)phosphoryl)cyclohexanecarboxylic acid [Berlicki 2008]; 0.1 mM for methionine sulfoximine [Berlicki 2008]; 0.133 mM for (2S)-2-amino-4-[(2-aminoethyl)(hydroxy)phosphoryl]butanoic acid [Berlicki 2008]; 0.32 mM for (2S)-2-amino-4-[(2-aminoethyl)(hydroxy)phosphoryl]butanoic acid [Berlicki 2008]; 0.492 mM for 4-phosphononorvaline [Berlicki 2008]; 3.4 mM for (2R,3S)-3-aminooxetane-2-carboxylic acid (plastidic isozyme) [Berlicki 2008]
KM in Spinacia oleracea: 1.8 mM for ATP (synthetase assay) [Ericson 1985]; 6.7 mM for Glu (synthetase assay) [Ericson 1985]; 37.6 mM for Gln (transferase assay) [Ericson 1985]
Specific activity in Spinacia oleracea: 198 µmol/min/mg [Ericson 1985]
Localisation in Spinacia oleracea: chloroplast [Ericson 1985, Berlicki 2008]; cytosol [Berlicki 2008]
Source tissue in Spinacia oleracea: leaf [Ericson 1985, Berlicki 2008]; leaf (glutamine synthetase activity is higher in the leaf than in the root, activity is higher in ammonium-fed plants than in nitrate-fed plants) [Cruz 2005]; root (glutamine synthetase activity is higher in the leaf than in the root, activity is higher in ammonium-fed plants than in nitrate-fed plants, no relevant activity in the dark) [Cruz 2005]
Subunits in Spinacia oleracea: octamer (8 * 44000, enzyme form GS2, SDS-PAGE) [Ericson 1985]; decamer [Berlicki 2008]
Molecular weight in Spinacia oleracea: 44000 Da (8 * 44000, enzyme form GS2, SDS-PAGE) [Ericson 1985]; 360000 Da (native PAGE) [Ericson 1985]
pH optimum in Spinacia oleracea: 6.4 (transferase activity in presence of Mn2+) [Ericson 1985]; 7.3 (in presence of Mg2+) [Ericson 1985]
Storage in Spinacia oleracea: 4°C, stable for several days [Ericson 1985]
Purification in Spinacia oleracea: affinity chromatography [Ericson 1985]
Names used in Spinacia oleracea: Glutamine synthetase [Berlicki 2008]

Protein in Pisum sativum: isoenzymes GScs from seed cytosol and isoenzyme GScl from leaf cytosol [Pushkin 1985]; studied in [O¦Neal 1973, Cruz 2005, Berlicki 2008]
Reaction and mechanism in Pisum sativum: ATP + L-glutamate + NH3 = ADP + phosphate + L-glutamine (reaction mechanism) [Berlicki 2008]
Natural substrates and products in Pisum sativum: ATP + L-glutamate + NH3 -> ADP + phosphate + L-glutamine [Berlicki 2008]
Substrates and products in Pisum sativum: ATP + L-Glu + NH4+ -> ADP + phosphate + L-Gln [Pushkin 1985, O¦Neal 1973]; ATP + L-glutamate + NH3 -> ADP + phosphate + L-glutamine (a two-step reaction with phosphorylation of L-glutamate by ATP to give gamma-glutamyl phosphate followed by addition of ammonia and release of phosphate resulting in L-glutamine, phopshate and ADP) [Berlicki 2008]; structure-activity relationship, overview [Berlicki 2008]
Cofactors in Pisum sativum: ATP [Berlicki 2008]
Metals and ions in Pisum sativum: Mg2+ (activates) [Pushkin 1985]; Mn2+ (activates) [Pushkin 1985]; Mg2+ [Berlicki 2008]
Inhibitors (-) in Pisum sativum: (2S)-2-amino-4-[(3S)-3-hydroxy-2-oxoazetidin-3-yl]butanoic acid (irrversible) [Berlicki 2008]; (R)-methionine sulfoximine phosphate (weak inhibition compared to the S-enantiomer) [Berlicki 2008]; (S)-methionine sulfoximine phosphate (irreversible, reaction mechanism with required phosphorylation of the inhibitor molecule in the same way as substrate L-glutamate is phosphorylated) [Berlicki 2008]; 2-amino-4-[(3,4-dichlorobenzyl)(hydroxy)phosphoryl]butanoic acid (20% inhibition at 12.5 mM) [Berlicki 2008]; 2-amino-4-[(3,5-dimethylbenzyl)(hydroxy)phosphoryl]butanoic acid (20% inhibition at 12.5 mM) [Berlicki 2008]; 2-amino-4-[(4-bromobenzyl)(hydroxy)phosphoryl]butanoic acid (20% inhibition at 12.5 mM) [Berlicki 2008]; 2-amino-4-[(carboxymethyl)(hydroxy)phosphoryl]butanoic acid (20% inhibition at 12.5 mM) [Berlicki 2008]; 2-amino-4-[benzyl(hydroxy)phosphoryl]butanoic acid (30% inhibition at 12.5 mM) [Berlicki 2008]; 2-amino-4-[ethyl(hydroxy)phosphoryl]butanoic acid [Berlicki 2008]; 2-amino-4-[hydroxy(oxido)phosphanyl]butanoic acid (35% inhibition at 12.5 mM) [Berlicki 2008]; 2-amino-4-[hydroxy(phosphonomethyl)phosphoryl]butanoic acid [Berlicki 2008]; 2-amino-4-[methyl(phosphonomethyl)phosphoryl]butanoic acid [Berlicki 2008]; 3-[(phosphonoacetyl)amino]alanine [Berlicki 2008]; 5-oxo-6-phosphononorleucine [Berlicki 2008]; 5-[(3-amino-3-carboxypropyl)(hydroxy)phosphoryl]norvaline (20% inhibition at 12.5 mM) [Berlicki 2008]; methionine sulfoximine [Berlicki 2008]; structure-activity relationships and inhibitor design, overview [Berlicki 2008]; Phosphinothricin (isolated from Streptomyces viridochromogenes) [Berlicki 2008]
Ki in Pisum sativum: 0.05 mM for 2-amino-4-[ethyl(hydroxy)phosphoryl]butanoic acid [Berlicki 2008]; 0.073 mM for Phosphinothricin [Berlicki 2008]; 0.161 mM for methionine sulfoximine [Berlicki 2008]; 0.25 mM for 2-amino-4-[hydroxy(phosphonomethyl)phosphoryl]butanoic acid [Berlicki 2008]; 0.31 mM for 3-[(phosphonoacetyl)amino]alanine [Berlicki 2008]; 0.59 mM for 5-oxo-6-phosphononorleucine [Berlicki 2008]; 1 mM for (2S)-2-amino-4-[(3S)-3-hydroxy-2-oxoazetidin-3-yl]butanoic acid [Berlicki 2008]; 2.2 mM for 2-amino-4-[methyl(phosphonomethyl)phosphoryl]butanoic acid [Berlicki 2008]
KM in Pisum sativum: 0.04 mM for NH4+ [Pushkin 1985]; 3 mM for Glu [Pushkin 1985]; 14 mM for Glu [Pushkin 1985]
Specific activity in Pisum sativum: 33.9 µmol/min/mg (gamma-glutamylhydroxamate assay) [O¦Neal 1973]
Source tissue in Pisum sativum: leaf [Pushkin 1985, O¦Neal 1973, Berlicki 2008]; seed [Pushkin 1985]; shoot (of light-grown seedlings) [O¦Neal 1973]; leaf (glutamine synthetase activity is higher in the leaf than in the root, activity is higher in ammonium-fed plants than in nitrate-fed plants) [Cruz 2005]; root (glutamine synthetase activity is higher in the leaf than in the root, activity is higher in ammonium-fed plants than in nitrate-fed plants, low activity in the dark) [Cruz 2005]
Subunits in Pisum sativum: octamer (8 * 48000, isoenzyme GScs, SDS-PAGE) [Pushkin 1985]; octamer (8 * 64000, isoenzyme GScl, SDS-PAGE) [Pushkin 1985]; decamer [Berlicki 2008]
Molecular weight in Pisum sativum: 48000 Da (8 * 48000, isoenzyme GScs, SDS-PAGE) [Pushkin 1985]; 64000 Da (8 * 64000, isoenzyme GScl, SDS-PAGE) [Pushkin 1985]; 384000 Da (isoenzyme GScs, gel filtration) [Pushkin 1985]; 520000 Da (isoenzyme GScl, gel filtration) [Pushkin 1985]
pH optimum in Pisum sativum: 5.2 (isoenzyme GScl, Mn2+-activated enzyme) [Pushkin 1985]; 5.5 (isoenzyme GScs, Mn2+-activated enzyme) [Pushkin 1985]; 7.2 (isoenzyme GScs, Mg2+-activated enzyme) [Pushkin 1985]; 7.5 (isoenzyme GScl, Mg2+-activated enzyme) [Pushkin 1985]; the pH-optimum varies from pH 7.3-7.4 to pH 8.2-8.6 depending on the Mg2+ concentration [O¦Neal 1973]
pH stability in Pisum sativum: 5-8.2 (optimal stability varies widely, pH 5.0-8.2, depending on the type and concentration of divalent cation, Mn2+, Co2+, Mg2+ and the ATP concentration) [O¦Neal 1973]
Stability in Pisum sativum: ATP decreases stability if present with lower concentrations of Mg2+ or Mn2+. When Mg2+ or Mn2+ is present in 4 mM excess over ATP, ATP slightly increases stability [O¦Neal 1973]; partially stabilized by divalent cation, Mg2+ or Mn2+, and by 0.5-1.5 M sucrose, 1-2.5 M fructose or 20-30% ethyleneglycol [O¦Neal 1973]
Purification in Pisum sativum: isoenzymes GScs from seed cytosol and isoenzyme GScl from leaf cytosol [Pushkin 1985]
Names used in Pisum sativum: Glutamine synthetase [Berlicki 2008]

Protein in Mus musculus: studied in [Shin 2004, He 2007, Gebhardt 2007, Ghoddoussi 2010, He 2010, Fernandes 2011]; male Swiss Webster mice [Rogero 2008]; Glul (P15105) [Berlicki 2008]; male C57BL/6J mice [Calas 2008]
Reaction and mechanism in Mus musculus: ATP + L-glutamate + NH3 = ADP + phosphate + L-glutamine (reaction mechanism) [Berlicki 2008]
Natural substrates and products in Mus musculus: ATP + glutamate + NH4+ -> ADP + phosphate + L-glutamine (central enzyme of nitrogen metabolism, elimination of glutamate from animal brain) [Shin 2004]; ATP + L-glutamate + NH3 -> ADP + phosphate + L-glutamine [Rogero 2008, Berlicki 2008]; ATP + L-glutamate + NH3 -> ADP + phosphate + L-glutamine (the enzyme plays a pivotal role in the mammalian brain where it allows neurotransmitter glutamate recycling within astroglia) [Calas 2008]
Substrates and products in Mus musculus: ATP + glutamate + NH4+ -> ADP + phosphate + L-glutamine [Shin 2004]; ATP + L-Glu + NH4+ -> ADP + phosphate + L-Gln [He 2007]; ATP + L-Glu + NH4+ => ADP + phosphate + L-Gln [Gebhardt 2007]; ATP + L-glutamate + NH3 -> ADP + phosphate + L-glutamine (a two-step reaction with phosphorylation of L-glutamate by ATP to give gamma-glutamyl phosphate followed by addition of ammonia and release of phosphate resulting in L-glutamine, phosphate and ADP) [Berlicki 2008]; structure-activity relationship, overview [Berlicki 2008]; ATP + L-glutamate + hydroxylamine -> ADP + phosphate + L-gamma-glutamylhydroxamate (photometric determination of GS activity based on formation of an L-gamma-glutamylhydroxamate ferric chloride complex using hydroxylamine instead of ammonia) [Calas 2008]; ATP + L-glutamate + NH3 -> ADP + phosphate + L-glutamine [Calas 2008]
Cofactors in Mus musculus: ATP [Rogero 2008, Berlicki 2008, Calas 2008]
Metals and ions in Mus musculus: Li+ (50 mM LiCl increases activity) [Gebhardt 2007]; Mg2+ [Rogero 2008, Berlicki 2008, Calas 2008]
Activators (+) in Mus musculus: beta-catenin [Gebhardt 2007]; dexamethasone (rapid and marked increase in activity) [Gebhardt 2007]; Insulin [Gebhardt 2007]; trijodothyronine (only when cultures are simultaneously treated with growth hormone and dexamethasone) [Gebhardt 2007]; the enzyme is not affected by dietary glutamine supplementation or by Mycobacterium bovis bacillus Calmette-Guerin infection, overview [Rogero 2008]
Inhibitors (-) in Mus musculus: glucagon (slightly decreases enzyme activity) [Gebhardt 2007]; the enzyme is not affeted by dietary glutamine supplementation or by Mycobacterium bovis bacillus Calmette-Guerin infection, overview [Rogero 2008]; (2S)-2-amino-4-[hydroxy(nitroso)amino]butanoic acid [Berlicki 2008]; structure-activity relationships and inhibitor design, overview [Berlicki 2008]; methionine sulfoximine (treatment with methionine sulfoximine of transgenic mice that overexpresses the mutant human superoxide dismutase SOD1G93A gene, an animalmodel for the primary inherited form of the human neurodegenerative disease amyotrophic lateral sclerosis. This treatment in vivo reduces glutamine synthetase activity measured in vitro by 85% and reduces brain levels of glutamine by 60% and of glutamate by 30% in both the motor cortex and the anterior striatum, while also affecting levels of GABA and glutathione. Methionine sulfoxime treatment significantly extends the lifespan of these mice by 8%) [Ghoddoussi 2010]; H2O2 (1 mM, 3 h, 63% loss of activity. Inactivation is prevented by the iron chelators 2,2'-dipyridylor 1,10-phenanthroline, but not by their non-chelating analogues) [Fernandes 2011]
Ki in Mus musculus: 1.3 mM for (2S)-2-amino-4-[hydroxy(nitroso)amino]butanoic acid [Berlicki 2008]; 4 mM for (2S)-2-amino-4-[hydroxy(nitroso)amino]butanoic acid [Berlicki 2008]
Function in Mus musculus: physiological function (mice in which glutamine synthetase is selectively but completely eliminated from striated muscle are healthy and fertile. A 3-fold higher escape of ammonia reveals the absence of glutamine synthetase in muscle. After 20 h of fasting, glutamine synthetase-KO mice are not able to mount the 4fold increase in glutamine production across the hindquarter that is observed in control mice. Instead, muscle ammonia production is 5fold higher than in control mice. The fasting-induced metabolic changes are transient and return to fed levels at 36 h of fasting. Glucose consumption and lactate and ketone-body production are similar in glutamine synthetase-KO and control mice. Challenging glutamine synthetase-KO and control mice with intravenous ammonia in stepwise increments reveals that normal muscles can detoxify 2.5 mol ammonia/g muscle h in a muscle glutamine synthetase-dependent manner, with simultaneous accumulation of urea, whereas glutamine synthetase-KO mice respond with accumulation of glutamine and other amino acids, but not urea) [He 2010]
Source tissue in Mus musculus: brain [He 2007, Calas 2008, Ghoddoussi 2010]; brown adipose tissue [He 2007]; cerebrum [He 2007]; colon [He 2007]; embryonic stem cell [He 2007]; epididymis [He 2007]; jejunum [He 2007]; kidney [He 2007]; liver [He 2007, Gebhardt 2007]; muscle [He 2007, He 2010]; stomach [He 2007]; testis [He 2007]; white adipose tissue [He 2007]; hepatocyte [Gebhardt 2007]; hepatoma cell [Gebhardt 2007]; gastrocnemius [Rogero 2008]; skeletal muscle [Rogero 2008]; astrocyte [Calas 2008]; glial cell [Calas 2008]; hippocampus [Calas 2008]; corpus striatum (anterior corpus striatum) [Ghoddoussi 2010]; motor cortex [Ghoddoussi 2010]; astrocyte (primary cell culture) [Fernandes 2011]
Post-translational modification in Mus musculus: phosphoprotein [Gebhardt 2007]; ubiquitinylation [Gebhardt 2007]
Subunits in Mus musculus: decamer [Berlicki 2008]
pH optimum in Mus musculus: 7.2 (assay at) [Calas 2008]
Temperature optimum in Mus musculus: 37 °C (assay at) [Calas 2008]
Application in Mus musculus: medicine (treatment with methionine sulfoximine of transgenic mice that overexpresses the mutant human superoxide dismutase SOD1G93A gene, an animalmodel for the primary inherited form of the human neurodegenerative disease amyotrophic lateral sclerosis. This treatment in vivo reduces glutamine synthetase activity measured in vitro by 85% and reduces brain levels of glutamine by 60% and of glutamate by 30% in both the motor cortex and the anterior striatum, while also affecting levels of GABA and glutathione. Methionine sulfoxime treatment significantly extends the lifespan of these mice by 8%) [Ghoddoussi 2010]
Names used in Mus musculus: Glutamine synthetase [Gebhardt 2007, Rogero 2008, Berlicki 2008, Calas 2008]

Protein in Haloferax mediterranei: studied in [Martinez-Espinosa 2006, Pedro-Roig 2011]; B8ZJH0, glnA-3 (F2RM17) (B8ZJH0: gene glnA) [Pedro-Roig 2013]
Natural substrates and products in Haloferax mediterranei: ATP + L-glutamate + NH3 -> ADP + phosphate + L-glutamine [Pedro-Roig 2013]; regulation of ammonium assimilation in Haloferax mediterranei involves complex formation between glutamine synthetase and two GlnK proteins, overview. The protein-protein interaction increases glutamine synthetase activity in the presence of 2-oxoglutarate [Pedro-Roig 2013]
Substrates and products in Haloferax mediterranei: ATP + L-Glu + NH4+ -> ADP + phosphate + L-Gln [Martinez-Espinosa 2006]; L-Gln + hydroxylamine + ADP -> gamma-glutamylhydroxamate + NH4+ + ? [Martinez-Espinosa 2006]
Cofactors in Haloferax mediterranei: ATP [Pedro-Roig 2013]
Metals and ions in Haloferax mediterranei: Ca2+ (stimulates activity at 1 mM) [Martinez-Espinosa 2006]; Co2+ (stimulates activity at 1 mM) [Martinez-Espinosa 2006]; Cu2+ (stimulates activity at 1 mM) [Martinez-Espinosa 2006]; Fe2+ (stimulates activity at 1 mM) [Martinez-Espinosa 2006]; K+ (0.25 mM as optimal concentration for highest activity) [Martinez-Espinosa 2006]; Mg2+ (stimulates activity at 1 mM) [Martinez-Espinosa 2006]; Mn2+ (most effective cation for stimulation of activity at 1 mM) [Martinez-Espinosa 2006]; Na+ (0.5 mM as optimal concentration for highest activity) [Martinez-Espinosa 2006]; Ni2+ (stimulates activity at 1 mM) [Martinez-Espinosa 2006]; Zn2+ (stimulates activity at 1 mM) [Martinez-Espinosa 2006]; Mg2+ (required) [Pedro-Roig 2013]; Mg2+ (the activity increases 225% in the presence of 5 mM Mn2+ compared to 50 mM Mg2+) [Pedro-Roig 2013]; Mn2+ (the activity increases 225% in the presence of 5 mM Mn2+ compared to 50 mM Mg2+) [Pedro-Roig 2013]
Activators (+) in Haloferax mediterranei: GlnK (PII regulator of nitrogen metabolism. In vivo, high GS activity after growth on nitrate is accompanied by presence of GlnK. In vitro, stimulation of activity up to 50%) [Pedro-Roig 2011]; 2-oxoglutarate (activity increases 12fold in the presence of 10 mM 2-oxoglutarate alone and up to 18-fold in the presence of both 2-oxoglutarate and GlnK protein) [Pedro-Roig 2013]; GlnK1 protein (activity increases 12fold in the presence of 10 mM 2-oxoglutarate alone and up to 18-fold in the presence of both 2-oxoglutarate and GlnK protein) [Pedro-Roig 2013]; GlnK2 protein (activity increases 12fold in the presence of 10 mM 2-oxoglutarate alone and up to 18-fold in the presence of both 2-oxoglutarate and GlnK protein) [Pedro-Roig 2013]; protein GlnK1 (GlnK1 and GlnK2 activate glutamine synthetase in vitro in the presence of 2-oxoglutarate. Enzyme activity increases 12fold in the presence of 10 mM 2-oxoglutarate alone and up to 18fold in the presence of both 2-oxoglutarate and one GlnK) [Pedro-Roig 2013]; protein GlnK2 (GlnK1 and GlnK2 activate glutamine synthetase in vitro in the presence of 2-oxoglutarate. Enzyme activity increases 12fold in the presence of 10 mM 2-oxoglutarate alone and up to 18fold in the presence of both 2-oxoglutarate and one GlnK) [Pedro-Roig 2013]
Inhibitors (-) in Haloferax mediterranei: methionine sulfoximine (2.5 mM causes up to 60% inhibition of the transferase GS activity and in the presence of 6 mM, the transferase GS activity is around 20% of the controls) [Martinez-Espinosa 2006]; AMP (1 mM, 50% inhibition) [Pedro-Roig 2013]; glutamine (2.5 mM, 50% inhibition) [Pedro-Roig 2013]
KM in Haloferax mediterranei: 0.3 mM for ATP (at 45°C) [Martinez-Espinosa 2006]; 4.9 mM for L-Glu (at 45°C) [Martinez-Espinosa 2006]; 10.5 mM for hydroxylamine (at 45°C) [Martinez-Espinosa 2006]; 25 mM for L-Gln (at 45°C) [Martinez-Espinosa 2006]
Specific activity in Haloferax mediterranei: 0.0002 µmol/min/mg (crude cell extract) [Martinez-Espinosa 2006]; 0.0149 µmol/min/mg (after 75fold purification) [Martinez-Espinosa 2006]
Subunits in Haloferax mediterranei: octamer (8 * 51700, gel filtration) [Martinez-Espinosa 2006]; dodecamer [Pedro-Roig 2013]; dodecamer (12 * 50500, about, sequence calculation) [Pedro-Roig 2013]
Molecular weight in Haloferax mediterranei: 51700 Da (8 * 51700, gel filtration) [Martinez-Espinosa 2006]; 445000 Da (gel filtration) [Martinez-Espinosa 2006]; 50500 Da (12 * 50500, about, sequence calculation) [Pedro-Roig 2013]; 580000 Da (recombinant enzyme, gel filtration) [Pedro-Roig 2013]
pH optimum in Haloferax mediterranei: 8 [Martinez-Espinosa 2006]; 7.5 (assay at) [Pedro-Roig 2013]
pH range in Haloferax mediterranei: 6-9 [Martinez-Espinosa 2006]
Temperature optimum in Haloferax mediterranei: 45 °C [Martinez-Espinosa 2006]; 42 °C (assay at) [Pedro-Roig 2013]
Temperature range in Haloferax mediterranei: 30-60 °C [Martinez-Espinosa 2006]
Storage in Haloferax mediterranei: 4°C, in 0.25 M MOPS buffer with 1.5 M KCl, 50 h, 11% residual activity [Martinez-Espinosa 2006]; 4°C, in 0.25 M MOPS buffer with 1.5 M NaCl, 50 h, 60% residual activity [Martinez-Espinosa 2006]; 4°C, 2 M NaCl, 1 week, stable [Pedro-Roig 2013]
Cloning in Haloferax mediterranei: gene glnA, DNA and amino acid sequence determination and analysis, sequence comparison, recombinant expression of His-tagged enzyme in Escherichia coli strain BL21(DE3)pLys in inclusion bodies [Pedro-Roig 2013]
Purification in Haloferax mediterranei: Sepharose-4B column chromatography, DEAE-cellulose column chromatography, and Sephacryl S-300 gel filtration [Martinez-Espinosa 2006]; refolded recombinant nearly pure enzyme by anion exchange chromatography [Pedro-Roig 2013]
Renaturation in Haloferax mediterranei: recombinant His-tagged nearly pure glutamine synthetase from inclusion bodies is solubilised at 37°C using 8 M urea as chaotrope in 20 mM Tris-HCl, pH 8.0, containing 2 mM EDTA and 50 mM DTT. The solubilised protein is then diluted in 20 mM Tris-HCl, pH 7.5, with 2 M NaCl and 5 mM DTT to a final protein concentration of 0.02 mg/ml and kept overnight at room temperature to enable proper folding [Pedro-Roig 2013]
Names used in Haloferax mediterranei: Glutamine synthetase [Martinez-Espinosa 2006, Pedro-Roig 2013]; GlnA [Pedro-Roig 2013]; GS3 [Pedro-Roig 2013]

References:
[Ericson 1985] Ericson, M.C. Purification and properties of glutamine synthetase from spinach leaves (1985), Plant Physiol., 79, 923-927.
[Pushkin 1985] Pushkin, A.V.; Antoniuk, L.P.; Solovieva, N.A.; Shubin, V.V.; Evstigneeva, Z.G.; Kretovich, W.L.; Cherednikova, T.V.; Tsuprun, V.L.; Zograf, O.N.; Kiselev, N.A. Glutamine synthetase of pea leaf and seed cytosol. Structure and properties (1985), Biochim. Biophys. Acta, 828, 336-350.
[O¦Neal 1973] O¦Neal, D.; Joy, K.W. Glutamine synthetase of pea leaves. I. Purification, stabilization, and pH optima (1973), Arch. Biochem. Biophys., 159, 113-122.
[Sakakibara 1996] Sakakibara, H.; Shimizu, H.; Hase, T.; Yamazaki, Y.; Takao, T.; Shimonishi, Y.; Sugiyama, T. Molecular identification and characterization of cytosolic isoforms of glutamine synthetase in maize roots (1996), J. Biol. Chem., 271, 29561-29568.
[Shin 2004] Shin, D.; Park, C. N-terminal extension of canine glutamine synthetase created by splicing alters its enzymatic property (2004), J. Biol. Chem., 279, 1184-1190.
[Cruz 2005] Cruz, C.; Bio, A.F.; Dominguez-Valdivia, M.D.; Aparicio-Tejo, P.M.; Lamsfus, C.; Martins-Loucao, M.A. How does glutamine synthetase activity determine plant tolerance to ammonium? (2005), Planta, 223, 1068-1080.
[He 2007] He, Y.; Hakvoort, T.B.; Vermeulen, J.L.; Lamers, W.H.; Van Roon, M.A. Glutamine synthetase is essential in early mouse embryogenesis (2007), Dev. Dyn., 236, 1865-1875.
[Martinez-Espinosa 2006] Martinez-Espinosa, R.M.; Esclapez, J.; Bautista, V.; Bonete, M.J. An octameric prokaryotic glutamine synthetase from the haloarchaeon Haloferax mediterranei (2006), FEMS Microbiol. Lett., 264, 110-116.
[Unno 2006] Unno, H.; Uchida, T.; Sugawara, H.; Kurisu, G.; Sugiyama, T.; Yamaya, T.; Sakakibara, H.; Hase, T.; Kusunoki, M. Atomic structure of plant glutamine synthetase: a key enzyme for plant productivity (2006), J. Biol. Chem., 281, 29287-29296.
[Martin 2006] Martin, A.; Lee, J.; Kichey, T.; Gerentes, D.; Zivy, M.; Tatout, C.; Dubois, F.; Balliau, T.; Valot, B.; Davanture, M.; Terce-Laforgue, T.; Quillere, I.; Coque, M.; Gallais, A.; Gonzalez-Moro, M.B.; Bethencourt, L.; Habash, D.Z.; Lea, P.J.; Charcosset, A.; Perez, P.; Murigneux, A.; Sakakibara, H.; Ed, E.d.w. Two cytosolic glutamine synthetase isoforms of maize are specifically involved in the control of grain production (2006), Plant Cell, 18, 3252-3274.
[Gebhardt 2007] Gebhardt, R.; Baldysiak-Figiel, A.; Kruegel, V.; Ueberham, E.; Gaunitz, F. Hepatocellular expression of glutamine synthetase: an indicator of morphogen actions as master regulators of zonation in adult liver (2007), Prog. Histochem. Cytochem., 41, 201-266.
[Valadier 2008] Valadier, M.H.; Yoshida, A.; Grandjean, O.; Morin, H.; Kronenberger, J.; Boutet, S.; Raballand, A.; Hase, T.; Yoneyama, T.; Suzuki, A. Implication of the glutamine synthetase/glutamate synthase pathway in conditioning the amino acid metabolism in bundle sheath and mesophyll cells of maize leaves (2008), FEBS J., 275, 3193-3206.
[Rogero 2008] Rogero, M.M.; Tirapegui, J.; Vinolo, M.A.; Borges, M.C.; de Castro, I.A.; Pires, I.S.; Borelli, P. Dietary glutamine supplementation increases the activity of peritoneal macrophages and hemopoiesis in early-weaned mice inoculated with Mycobacterium bovis bacillus Calmette-Guerin (2008), J. Nutr., 138, 1343-1348.
[Berlicki 2008] Berlicki, L. Inhibitors of glutamine synthetase and their potential application in medicine (2008), Mini Rev. Med. Chem., 8, 869-878.
[Calas 2008] Calas, A.G.; Richard, O.; Meme, S.; Beloeil, J.C.; Doan, B.T.; Gefflaut, T.; Meme, W.; Crusio, W.E.; Pichon, J.; Montecot, C. Chronic exposure to glufosinate-ammonium induces spatial memory impairments, hippocampal MRI modifications and glutamine synthetase activation in mice (2008), Neurotoxicology, 29, 740-747.
[Ghoddoussi 2010] Ghoddoussi, F.; Galloway, M.; Jambekar, A.; Bame, M.; Needleman, R.; Brusilow, W. Methionine sulfoximine, an inhibitor of glutamine synthetase, lowers brain glutamine and glutamate in a mouse model of ALS (2010), J. Neurol. Sci., 290, 41-47.
[Occhipinti 2010] Occhipinti, A.; Berlicki, L.; Giberti, S.; Dziedziola, G.; Kafarski, P.; Forlani, G. Effectiveness and mode of action of phosphonate inhibitors of plant glutamine synthetase (2010), Pest Manag. Sci., 66, 51-58.
[Pedro-Roig 2011] Pedro-Roig, L.; Camacho, M.; Bonete, M.J. In vitro proof of direct regulation of glutamine synthetase by GlnK proteins in the extreme halophilic archaeon Haloferax mediterranei (2011), Biochem. Soc. Trans., 39, 259-262.
[He 2010] He, Y.; Hakvoort, T.B.; Koehler, S.E.; Vermeulen, J.L.; de Waart, D.R.; de Theije, C.; ten Have, G.A.; van Eijk, H.M.; Kunne, C.; Labruyere, W.T.; Houten, S.M.; Sokolovic, M.; Ruijter, J.M.; Deutz, N.E.; Lamers, W.H. Glutamine synthetase in muscle is required for glutamine production during fasting and extrahepatic ammonia detoxification (2010), J. Biol. Chem., 285, 9516-9524.
[Fernandes 2011] Fernandes, S.P.; Dringen, R.; Lawen, A.; Robinson, S.R. Inactivation of astrocytic glutamine synthetase by hydrogen peroxide requires iron (2011), Neurosci. Lett., 490, 27-30.
[Pedro-Roig 2013] Pedro-Roig, L.; Camacho, M.; Bonete, M.J. Regulation of ammonium assimilation in Haloferax mediterranei: interaction between glutamine synthetase and two GlnK proteins (2013), Biochim. Biophys. Acta, 1834, 16-23.
[Jezek 2015] Jezek, M.; Geilfus, C.M.; Muehling, K.H. Glutamine synthetase activity in leaves of Zea mays L. as influenced by magnesium status (2015), Planta, 242, 1309-1319 .